Pathway figure: Exercise activates a wide variety of intracellular signal transduction pathways to promote neurogenesis of granule cells from neuroprogenitors in the dentate gyrus
Paper: Wnt Signaling in Neurogenesis during Aging and Physical Activity. Michael Chen, et al. Brain Sci. 2012 Dec;2(4):745-768. PMC4061808, Figure 4
Possible Homo sapiens genes, matched automatically to the figure's text: APC, PROX1, SOX2, NEUROD1

Caption: Exercise activates a wide variety of intracellular signal transduction pathways to promote neurogenesis of granule cells from neuroprogenitors in the dentate gyrus. Specifically applicable to neurogenesis, Wnt is released from neighboring astrocytes in a paracrine fashion, whereupon exercise increases Wnt signaling. Wnt binds its fzl receptor, complexed with LRP, and leading to the activation of Dshi, which, in turn, inactivates GSK3. The resulting accumulation of β-catenin (β-cat) in the cytoplasm and nucleus then binds to, and displaces, the gene regulatory proteins, LEF/TCF and Sox2 and the co-repressor, Groucho. β-Catenin then acts as a co-activator, and with transcription factors Prox1 and NeuroD1, stimulates the transcription of Wnt target genes. In addition, exercise also lifts the repressive MeCp2, thereby enhancing transcription. Normally, in the absence of exercise, Wnt3/3a is sent to the noncoding region of the granule cell, where L1 mobile elements are repressed during adult neurogenesis. Because L1 sequences contain the Wnt-regulatory element, the nearby genes can be indirectly up-regulated when the β-catenin/TCF-LEF complex is activated via Wnt signaling. In addition, exercise increases Wnt activity, leading to increased presynaptic protein and vesicle clustering, in turn leading to increased release of various neurotransmitters (norepinephrine, serotonin). Through a dizzying array of receptor and pathway cross-talk, these neurotransmitters, via GPCR signaling, can not only directly activate downstream PKA and subsequent transcription factor, CREB, thereby leading to the transcription of BDNF and related neurotrophic genes, but also activate other trophic factors (IGF-1, VEGF), thereby, in turn, activating a variety in intracellular signaling survival pathways (PI-3K, MAPK, CamKII), while simultaneously inhibiting apoptosis and inducing eNOS. Thus, both the Wnt regulatory element and the cAMP-response element (CRE) may participate (synergistically) to promote synaptogenesis, angiogenesis, proliferation, and neurogenesis.
